The adaptor protein VEPH1 interacts with the kinase domain of ERBB2 and impacts EGF signaling in ovarian cancer cells.
Source: Biofactoid, through Pathway Commons. Organism: Homo sapiens.
These relations were computed from reaction records, so a cited paper may support only one of the underlying steps.

Network:
EGFR interacts with ERBB2 [PMID 1346931, 7531698, 7797556, 8665853, 9461599, 10233167 and 29 more].
ERBB2 interacts with VEPH1.

Genes (3): EGFR, ERBB2, VEPH1